Organism: Homo sapiens
Source: KEGG-PC, pathway

Members (17):
AADAT, AASS, ACAT1, ALDH3A2, ALDH7A1, ALDH9A1, BBOX1, DLST, E9PCR7, E9PF18, ECHS1, GCDH, KMT5B, PIPOX, PLOD3, Q9UG85, TMLHE

Category: Lysine degradation